Caption: The newly discovered RESET pathwayMembrane and secreted proteins are synthesized in ER membrane-associated ribosomes. Global quality control mechanisms, such as the calnexin–calreticulin cycle, allow folded proteins to exit the ER and enter the secretory route (generic blue proteins and blue GPI-anchored proteins). Alternatively, unfolded proteins are targeted to ERAD for proteasome-mediated degradation (generic red proteins). In the RESET pathway, unfolded GPI-anchored proteins (red GPI-anchored proteins) bind calnexin and Tmp21. ER stress triggers the dissociation of calnexin from GPI proteins, while Tmp21 acts as an export receptor. Unfolded GPI proteins reach the plasma membrane via the Golgi apparatus. Unknown signals and accessory molecules target these proteins for endocytosis and lysosome degradation, thus alleviating ER protein overload.
Paper: RESETing ER proteostasis: selective stress pathway hidden in the secretory route. Andrés Couve, et al. EMBO J. 2014 Nov 3;33(21):2444-2446. PMC4283403, F1
Pathway figure: The newly discovered RESET pathwayMembrane and secreted proteins are synthesized in ER membrane-associated ribosomes
